trans-3,5-C14-CoA (cpd16868) in ModelSEED biochemistry

Formed in:
- O2 + free-fatty-acids-diene-even-CoA <=> H2O2 + trans-3,5-C14-CoA (rxn13060)
Consumed in:
- trans-3,5-C14-CoA <=> trans-2,4-C14-CoA (rxn12888)